-(o-carboxyphenylamino)-1'-deoxyribulose-5'-phosphate (cpd29977) in ModelSEED biochemistry

Formed in:
- N-5-phosphoribosyl-anthranilate <=> -(o-carboxyphenylamino)-1'-deoxyribulose-5'-phosphate (rxn33992, EC 5.3.1.24)
Consumed in:
- -(o-carboxyphenylamino)-1'-deoxyribulose-5'-phosphate <=> H2O + CO2 + Indoleglycerol phosphate (rxn33993, EC 4.1.1.48)